# PEX1
Type: protein
Organism: Homo sapiens
Identifier: O43933
Protein name: Peroxisomal ATPase PEX1

Curated causal relations that act on it:
- PEX6 (Peroxisomal ATPase PEX6) up-regulates the activity of PEX1 by binding.
  Evidence (PMID 12717447; Cricetulus griseus): Pex26 recruits Pex6–Pex1 complexes to peroxisomes. Pex26 anchors Pex6 and Pex1 through Pex26–Pex6 and Pex6–Pex1 interactions.